Carbonic anhydrase 2 (can, b0126, UniProt P61517); also called Carbonate dehydratase 2

Organism: Escherichia coli K-12 MG1655
EC: 4.2.1.1
General function: Involved in carbonate dehydratase activity
Specific function: H(2)CO(3) = CO(2) + H(2)O

Reactions:
Carbonic acid <=> Carbon dioxide + Water (R00132; PMID 22102590)
Carbonic acid => Carbon dioxide + Water (PMID 22102590)

Metabolites:
Carbon dioxide; Carbonic acid; Hydrogen carbonate; Hydrogen ion; Water

Gene Ontology:
Function: binding; carbon-oxygen lyase activity; carbonate dehydratase activity; catalytic activity; cation binding; hydro-lyase activity; ion binding; lyase activity; metal ion binding; transition metal ion binding; zinc ion binding
Process: carbon utilization

References:
PMID 9278503, PMID 11316870, PMID 10493123, PMID 8202364, PMID 16738553